Pathway figure: Proteolytic regulation of lipid transfer proteins in yeast
Paper: Proteolytic Control of Lipid Metabolism. Pingdewinde N. Sam, et al. ACS Chem Biol. ;14(11):2406-2423. PMC6989095, F3

Caption: Proteolytic regulation of lipid transfer proteins in yeast. When CL levels are low, Ups1/Mdm35 transfers PA across the IMS to be converted to CL by a multistep biosynthetic pathway. When CL levels are high, Ups1/Mdm35 is sequestered at the IM by CL and Ups1 is degraded by Yme1 and Atp23. These proteases also degrade uncomplexed Ups1. The dynamic association of Ups1/Mdm35 is important for PA transport, and it is unclear after how many rounds of lipid transfer Ups1 dissociates from Mdm35 and is degraded. Similarly, Ups2/Mdm35 transfers PS across the IMS to be converted to PE by Psd1. Uncomplexed Ups2 is also degraded by Yme1, and the number of lipid transfer events of which the complex is capable has also yet to be determined. CL sequestration of Ups1/Mdm35 at the IM has yet to be formally tested in vivo.
